Curated chemical-gene interactions, Comparative Toxicogenomics Database
Organism: Oryctolagus cuniculus

Interactions in context:
- the compound inhibits the reaction [CYP2B4 protein results in increased metabolism of Benzene] (PMID 6305935)
- the compound inhibits the reaction [[CYP2B4 protein results in increased metabolism of Benzene] which results in increased abundance of Phenol] (PMID 6305935)

Compound: catechol (MeSH C034221)
